5-amino-7-(cyclohexylamino)-1-ethyl-6-fluoro-4-oxo-1,4-dihydroquinoline-3-carboxylic acid
Homo sapiens, Comparative Toxicogenomics Database, MeSH C553926

5-amino-7-(cyclohexylamino)-1-ethyl-6-fluoro-4-oxo-1,4-dihydroquinoline-3-carboxylic acid results in decreased expression of mRNA:
- RAG1, RAG2 (PMID 36326898)

Interactions in context:
- 5-amino-7-(cyclohexylamino)-1-ethyl-6-fluoro-4-oxo-1,4-dihydroquinoline-3-carboxylic acid inhibits the reaction [Dexamethasone results in increased expression of ATG14 protein] (PMID 33359579)
- 5-amino-7-(cyclohexylamino)-1-ethyl-6-fluoro-4-oxo-1,4-dihydroquinoline-3-carboxylic acid inhibits the reaction [Dexamethasone results in increased expression of FOXO1 protein] (PMID 33359579)
- 5-amino-7-(cyclohexylamino)-1-ethyl-6-fluoro-4-oxo-1,4-dihydroquinoline-3-carboxylic acid inhibits the reaction [mevastatin results in increased phosphorylation of FOXO1 protein] (PMID 39431643)
- 5-amino-7-(cyclohexylamino)-1-ethyl-6-fluoro-4-oxo-1,4-dihydroquinoline-3-carboxylic acid inhibits the reaction [mevastatin results in increased expression of HMOX1 mRNA] (PMID 39431643)
- 5-amino-7-(cyclohexylamino)-1-ethyl-6-fluoro-4-oxo-1,4-dihydroquinoline-3-carboxylic acid inhibits the reaction [mevastatin results in increased expression of HMOX1 protein] (PMID 39431643)
- 5-amino-7-(cyclohexylamino)-1-ethyl-6-fluoro-4-oxo-1,4-dihydroquinoline-3-carboxylic acid inhibits the reaction [tricarbonyldichlororuthenium (II) dimer results in increased expression of HMOX1 mRNA] (PMID 26385185)
- 5-amino-7-(cyclohexylamino)-1-ethyl-6-fluoro-4-oxo-1,4-dihydroquinoline-3-carboxylic acid inhibits the reaction [tricarbonyldichlororuthenium (II) dimer results in increased expression of HMOX1 protein] (PMID 26385185)
- 5-amino-7-(cyclohexylamino)-1-ethyl-6-fluoro-4-oxo-1,4-dihydroquinoline-3-carboxylic acid inhibits the reaction [Dexamethasone results in decreased expression of SQSTM1 protein] (PMID 33359579)

Effects on cell and tissue processes:
- 5-amino-7-(cyclohexylamino)-1-ethyl-6-fluoro-4-oxo-1,4-dihydroquinoline-3-carboxylic acid results in decreased cellular metabolic process, in Lymphoid Tissue, Cell Line, Tumor (PMID 36326898)
- 5-amino-7-(cyclohexylamino)-1-ethyl-6-fluoro-4-oxo-1,4-dihydroquinoline-3-carboxylic acid inhibits the reaction [Dexamethasone results in increased protein lipidation], in Hepatocytes, Cell Line (PMID 33359579)
